MNXR143809: reaction in the MetaNetX namespace

Reaction: 1-(methylsulfanyl)-4-aci-nitrobutane + an oxidized flavin + H2O = 4-Methylthiobutanaldoxime + a reduced flavin + O2
Not balanced or not checked.
Compounds:
- 1-(methylsulfanyl)-4-aci-nitrobutane (MNXM1104979; metacycM:CPD-12389), C5H11NO2S, charge 0, SMILES CSCCC/C=[N+](\[O-])O
- an oxidized flavin (MNXM729100; chebi:60531), C12H8N4O2*, charge -1, SMILES [*]N1C2=CC(C)=C(C)C=C2N=C2C(=O)[N-]C(=O)N=C21
- H2O (WATER; mnx:WATER), H2O, charge 0, SMILES [H]O[H]
- 4-Methylthiobutanaldoxime (MNXM722851; keggC:C17241), C5H11NOS, charge 0, SMILES CSCCC/C=N/O
- a reduced flavin (MNXM728238; chebi:62787), C12H11N4O2*, charge 0, SMILES [*]N1C2=CC(C)=C(C)C=C2NC2=C1NC(=O)NC2=O
- O2 (MNXM735438; chebi:15379), O2, charge 0, SMILES O=O

The same reaction in each source database:
- MetaCyc RXN-11414: (E)-4-(methylsulfanyl)butanal oxime + dioxygen + a reduced [NADPH-hemoprotein reductase] => 1-(methylsulfanyl)-4-aci-nitrobutane + H2O + an oxidized [NADPH-hemoprotein reductase]
